GPI (glucose-6-phosphate isomerase)
Homo sapiens, PhosphoSitePlus regulatory sites

Protein type: Apoptosis; Carbohydrate Metabolism - amino sugar and nucleotide sugar; Carbohydrate Metabolism - glycolysis and gluconeogenesis; Carbohydrate Metabolism - pentose phosphate pathway; Carbohydrate Metabolism - starch and sucrose; Cytokine; EC 5.3.1.9; Isomerase
UniProt: P06744

Modified sites with a known effect (1):
- S185 phosphorylation: GPRVWYVsNIDGTHI | domain PGI | function: molecular association, regulation; enzymatic activity, inhibited | process: cell growth, altered | protein binding: G6PI (induced) | PMID 15637053
